Rrm2 (MGI:MGI:98181)
Organism: Mus musculus
Type: Gene Ontology causal activity model

Annotated activities:
- Rrm2 acts causally upstream of or within deoxyribonucleotide metabolic process [direct assay: PMID 12655059]
- Rrm2 has protein binding; input Rrm1 [physical interaction: PMID 16829694]
- Rrm2 has protein binding; input Cdh1 [physical interaction: PMID 12655059]
- Rrm2 has ribonucleoside-diphosphate reductase activity, thioredoxin disulfide as acceptor [direct assay: PMID 16829694]
Other statements:
- Rrm2 (contributes to ribonucleoside-diphosphate reductase activity, thioredoxin disulfide as acceptor) [direct assay: PMID 8612737]